Reaction: diphosphate (MNXM11) + tetradecanoyl-9-ene-CoA (MNXM6450) + AMP (MNXM728294) = tetradecanoyl-9-ene-acid (MNXM13003) + ATP (MNXM3) + CoA (MNXM727276)
Not balanced or not checked.
Compounds:
- diphosphate (MNXM11; chebi:33019), HO7P2, charge -3, SMILES [H]OP(=O)([O-])OP(=O)([O-])[O-]
- tetradecanoyl-9-ene-CoA (MNXM6450; seedM:cpd16830)
- AMP (MNXM728294; chebi:456215), C10H12N5O7P, charge -2, SMILES NC1=NC=NC2=C1N=CN2[C@@H]1O[C@H](COP(=O)([O-])[O-])[C@@H](O)[C@H]1O
- tetradecanoyl-9-ene-acid (MNXM13003; seedM:cpd16829)
- ATP (MNXM3; chebi:30616), C10H12N5O13P3, charge -4, SMILES NC1=NC=NC2=C1N=CN2[C@@H]1O[C@H](COP(=O)([O-])OP(=O)([O-])OP(=O)([O-])[O-])[C@@H](O)[C@H]1O
- CoA (MNXM727276; chebi:57287), C21H32N7O16P3S, charge -4, SMILES CC(C)(COP(=O)([O-])OP(=O)([O-])OC[C@H]1O[C@@H](N2C=NC3=C2N=CN=C3N)[C@H](O)[C@@H]1OP(=O)([O-])[O-])[C@@H](O)C(=O)NCCC(=O)NCCS

The same reaction in each source database:
- ModelSEED: ATP + CoA + H+ + tetradecanoyl-9-ene-acid = PPi + AMP + tetradecanoyl-9-ene-CoA

Names: Long-chain-fatty-acid--CoA ligase 4; FAA4_5

Source identifiers: ModelSEED rxn12926
MetaNetX MNXR137211
